MNXR143447: Major Facilitator(MFS)

Reaction: 2-hydroxybutanoate [side 1] + pyruvate [side 2] = 2-hydroxybutanoate [side 2] + pyruvate [side 1]
Mass and charge balanced. Transport between compartments.
EC numbers: 2.A.1.13.1

The same reaction in each source database:
- BiGG r2086 (Major Facilitator(MFS)): Pyruvate [cytosol] + 2 Hydroxybutyrate C4H7O3 [extracellular] = Pyruvate [extracellular] + 2 Hydroxybutyrate C4H7O3 [cytosol]
